# ASXL1-HCFC1-OGT complex

Organism: Homo sapiens
Source: CORUM
Cell line: HEK293T cell
Purification: coimmunoprecipitation
Reference: PMID 29556021

Subunits (3):
- ASXL1 (ASXL transcriptional regulator 1): Polycomb group protein ASXL1
- HCFC1 (host cell factor C1): Host cell factor 1
- OGT (O-linked N-acetylglucosamine (GlcNAc) transferase): UDP-N-acetylglucosamine--peptide N-acetylglucosaminyltransferase 110 kDa subunit

Functions: positive regulation of DNA-templated transcription; histone H3 methyltransferase activity
